# hypoxanthine phosphoribosyltransferase
KEGG ortholog K19836
Symbol: HPT1
EC: 2.4.2.8

## Reactions catalysed
* IMP + Diphosphate <=> Hypoxanthine + 5-Phospho-alpha-D-ribose 1-diphosphate (R01132)
* GMP + Diphosphate <=> Guanine + 5-Phospho-alpha-D-ribose 1-diphosphate (R01229)
* Xanthosine 5'-phosphate + Diphosphate <=> Xanthine + 5-Phospho-alpha-D-ribose 1-diphosphate (R02142)

## Pathways
* Purine metabolism (map00230)
* Metabolic pathways (map01100)
* Biosynthesis of secondary metabolites (map01110)
* Nucleotide metabolism (map01232)

## Functional classification
* Enzymes > 2. Transferases > 2.4  Glycosyltransferases > 2.4.2  Pentosyltransferases > 2.4.2.8  hypoxanthine phosphoribosyltransferase

## Genes in model organisms
* Saccharomyces cerevisiae (budding yeast): HPT1

## Cross-references
* COG: COG2236
* GO: 0004422 0052657

## References
* Breton A et al. Lethal accumulation of guanylic nucleotides in Saccharomyces cerevisiae HPT1-deregulated mutants. Genetics 178:815-24 (2008) doi:10.1534/genetics.107.083295
